2-amino-4-O-(2-amino-2-deoxy-beta-D-glucopyranosyl)-2-deoxy-beta-D-glucopyranose (cpd23928) in ModelSEED biochemistry

formula C12H26N2O9, charge 2, mass 340.0; SMILES [NH3+][C@H]1[C@H](O[C@H]2[C@H](O)[C@@H]([NH3+])C(O)O[C@@H]2CO)O[C@H](CO)[C@@H](O)[C@@H]1O; InChIKey QLTSDROPCWIKKY-ZMYKSUFESA-P

Synonyms: CPD-13545; beta-D-glucosaminyl-(1->4)-beta-D-glucosamine

MetaCyc CPD-13545

Formed in:
- H2O [inside] + ATP [inside] + 2-amino-4-O-(2-amino-2-deoxy-beta-D-glucopyranosyl)-2-deoxy-beta-D-glucopyranose [outside] => ADP [inside] + Phosphate [inside] + H+ [inside] + 2-amino-4-O-(2-amino-2-deoxy-beta-D-glucopyranosyl)-2-deoxy-beta-D-glucopyranose [inside] (rxn18544, EC 3.6.3.18)
- H2O + 2-(acetylamino)-4-O-(2-amino-2-deoxy-beta-D-glucopyranosyl)-2-deoxy-beta-D-glucopyranose <=> Acetate + 2-amino-4-O-(2-amino-2-deoxy-beta-D-glucopyranosyl)-2-deoxy-beta-D-glucopyranose (rxn23059, EC 3.5.1.-)
Consumed in:
- Phosphoenolpyruvate [inside] + 2-amino-4-O-(2-amino-2-deoxy-beta-D-glucopyranosyl)-2-deoxy-beta-D-glucopyranose [outside] <=> Pyruvate [inside] + beta-D-glucosaminyl-(1->4)-beta-D-glucosamine-6-phosphate [inside] (rxn23061)
- H+ [inside] + 2-amino-4-O-(2-amino-2-deoxy-beta-D-glucopyranosyl)-2-deoxy-beta-D-glucopyranose [outside] + PTSH-PHOSPHORYLATED [inside] <=> Protein-Histidines [inside] + CPD-15993 [inside] (rxn47960)